MNXR123935: reaction in the MetaNetX namespace

Reaction: PMF [side 1] + a reduced cytochrome cL [side 2] = PMF [side 2] + a reduced cytochrome cL [side 1]
Mass and charge balanced. Transport between compartments.
Compounds:
- PMF (MNXM01; mnx:PMF), H, charge 1, SMILES [H+]
- a reduced cytochrome cL (MNXM726780; metacycM:Cytochromes-CL-Red), H3Fe*, charge 2, SMILES [H][*]([H])([H])[Fe+2]

The same reaction in each source database:
- MetaCyc TRANS-RXN-172: a siderophore-bound Fe(III) [outside] + H+ [inside] => a siderophore-bound Fe(III) [inside] + H+ [outside]
